Hs3st5 (MGI:MGI:2441996)
GO-CAM causal activity model. Organism: Mus musculus.

Annotated activities:
- Hs3st5 has [heparan sulfate]-glucosamine 3-sulfotransferase activity [GO_REF:0000008]
Other statements:
- Hs3st5 has no recorded location [GO_REF:0000015]